robo2 (ZFIN:ZDB-GENE-001019-1)
Organism: Danio rerio
Type: Gene Ontology causal activity model

Annotated activities:
- robo2 acts causally upstream of or within axonal fasciculation [mutant phenotype: PMID 17267551]
- robo2 acts causally upstream of or within axon guidance [mutant phenotype: PMID 18061159]
- robo2 acts causally upstream of or within anterior/posterior axon guidance [genetic interaction: PMID 19605629]
- robo2 acts causally upstream of or within retinal ganglion cell axon guidance [mutant phenotype: PMID 17267551]
- robo2 acts causally upstream of or within cranial nerve morphogenesis [mutant phenotype: PMID 25972174]
- robo2 acts causally upstream of or within negative regulation of axon extension involved in axon guidance [mutant phenotype: PMID 22190641]
- robo2 acts causally upstream of or within axonogenesis involved in innervation [genetic interaction: PMID 26733807]
- robo2 acts causally upstream of or within sensory perception of touch [genetic interaction: PMID 26733807]
- robo2 acts causally upstream of or within central nervous system projection neuron axonogenesis [mutant phenotype: PMID 22956848]
- robo2 acts causally upstream of or within regulation of collateral sprouting in absence of injury [genetic interaction: PMID 24385488]
- robo2 acts causally upstream of or within axon midline choice point recognition [genetic interaction: PMID 20505109]
- robo2 has protein binding [physical interaction: PMID 19765300]